3-oxoacyl-[acyl-carrier-protein] reductase (fabG, UniProt P0AEK2)

Organism: Escherichia coli K-12
EC: 1.1.1.100

Function:
Involved in 3-oxoacyl-[acyl-carrier-protein] reductase (NADPH) activity. (3R)-3-hydroxyacyl-[acyl-carrier-protein] + NADP(+) = 3-oxoacyl-[acyl-carrier-protein] + NADPH.

Reactions catalysed:
3-Ketoglutaryl-[acp] methyl ester  + NADPH + Hydrogen Ion => NADP + a 3R-hydroxyglutaryl-[acp] methyl ester
3-Ketopimeloyl-[acp] methyl ester + NADPH + Hydrogen Ion => NADP + 3-Hydroxypimeloyl-[acp] methyl ester 
3-oxo-cis-Δ5-dodecenoyl-[acp]  + Hydrogen Ion + NADPH => 3R-hydroxy cis Δ9-hexadecenoyl-[acp]  + NADP
a 3-oxo-cis-Δ7-tetradecenoyl-[acp]  + Hydrogen Ion + NADPH => a 3R-hydroxy cis Δ7-tetradecenoyl-[acp] + NADP
3-oxo-cis-Δ9-hexadecenoyl-[acp]  + Hydrogen Ion + NADPH => NADP + 3R-hydroxy cis Δ9-hexadecenoyl-[acp] 
3-oxo-cis-vaccenoyl-[acp]  + Hydrogen Ion + NADPH => NADP + (R)-3-hydroxy-cis-vaccenoyl-[acp] 
3-Oxoacyl-[acyl-carrier protein] + Hydrogen Ion + NADPH => NADP + (3R)-3-Hydroxyacyl-[acyl-carrier protein] 
acetoacetyl-[acp]  + Hydrogen Ion + NADPH => NADP + (R)-3-hydroxybutanoyl-[acp]
3-oxo-hexanoyl-[acp]  + Hydrogen Ion + NADPH => (R)-3-hydroxyhexanoyl-[acp]  + NADP
3-oxo-octanoyl-[acp]  + Hydrogen Ion + NADPH => NADP + (R)-3-hydroxyoctanoyl-[acp] 
3-oxo-decanoyl-[acp]  + Hydrogen Ion + NADPH => NADP + an (R)-3-hydroxydecanoyl-[acp] 
3-oxo-dodecanoyl-[acp]  + Hydrogen Ion + NADPH => NADP + (R)-3-hydroxydodecanoyl-[acp] 
3-oxo-myristoyl-[acp]  + Hydrogen Ion + NADPH => NADP + (3R)-3-hydroxymyristoyl-[acp] 
3-oxo-palmitoyl-[acp]  + Hydrogen Ion + NADPH => NADP + (R)-3-hydroxypalmitoyl-[acp] 
3-oxo-cis-Δ5-dodecenoyl-[acp]  + Hydrogen Ion + NADPH => NADP + a (3R)-hydroxy cis Δ5-dodecenoyl-[acp]